Processing and activation of SUMO

Organism: Homo sapiens
Source: Reactome R-HSA-3215018; GO: protein sumoylation (GO:0016925)

Parent pathway: SUMOylation
Contains the pathways:
- SUMO is proteolytically processed
- SUMO is conjugated to E1 (UBA2:SAE1)
- SUMO is transferred from E1 to E2 (UBE2I, UBC9)

The initial translation products of SUMO1, SUMO2, and SUMO3 are precursors that have extra amino acid residues at the C-terminus (reviewed in Wang and Dasso 2009, Wilkinson and Henley 2010, Hannoun et al. 2010, Gareau and Lima 2010, Hay 2007). SUMO1 has 4 extra residues, SUMO2 has 2 extra residues, and SUMO3 has 11 extra residues. Proteolytic cleavage by SUMO peptidases (SENPs) removes the propeptide and leaves diglycine residues at the C-terminus. Each SENP has distinct preferences for certain SUMOs. SENP1 has highest activity on SUMO1; SENP2 and SENP5 have highest activity on SUMO2 (Shen et al. 2006, Reverter and Lima 2006, Mikolajczyk et al. 2007). SENP1 and SENP2 are predominantly nucleoplasmic (Bailey and O'Hare 2004, Kim et al. 2005, Zhang et al. 2002, Hang and Dasso 2002, Itahana et al. 2006) and SENP5 is predominantly nucleolar (Di Bacco et al. 2006, Gong and Yeh 2006), therefore the processing reactions are believed to occur in the nucleus. The processed SUMO is then activated by formation of a thioester bond with a cysteine residue of an E1 enzyme, UBA2 (SAE2) in a complex with SAE1. SUMO is then transferred from the E1 enzyme to an E2 enzyme, UBC9 (UBE2I).
PMID: 12192048, 21102611, 16253240, 16738315, 17768054, 20462400, 19923268, 17591783, 20674646, 17099698, 14563852, 17099700, 16738331, 11896061

Members (sub-pathways included) (10): RWDD3, SAE1, SENP1, SENP2, SENP5, SUMO1, SUMO2, SUMO3, UBA2, UBE2I